FAL1 (SGD:S000002428)
Organism: Saccharomyces cerevisiae S288C
Type: Gene Ontology causal activity model

Annotated activities:
- FAL1 has RNA helicase activity [sequence alignment: PMID 9372960]
- FAL1 acts in maturation of SSU-rRNA from tricistronic rRNA transcript (SSU-rRNA, 5.8S rRNA, LSU-rRNA) [mutant phenotype: PMID 16449634]
Other statements:
- FAL1 (located in nucleolus) [direct assay: PMID 9372960]
- FAL1 (part of FAL1-SGD1 complex) [physical interaction: PMID 21576267]